Spred1 (MGI:MGI:2150016)
GO-CAM causal activity model. Organism: Mus musculus.

Annotated activities:
- Spred1 acts causally upstream of or within negative regulation of MAPK cascade [mutant phenotype: PMID 12646235]
- Spred1 has protein binding; input Kit [physical interaction: PMID 12646235]
- Spred1 has stem cell factor receptor binding; input Kit [physical interaction: PMID 12646235]